Clonal hematopoiesis in telomere biology disorders
Diagnosis and management of adult telomere biology disorders. Madeline Franke, et al. Haematologica. 2026 Mar 01;111(3). PMC12951181, F3

Mechanisms of clonal hematopoiesis in telomere biology disorders. This figure demonstrates the various pathways contributing to adaptive, potentially maladaptive, or maladaptive outcomes. The start of the figure displays a hematopoietic stem/progenitor cell (HSPC), with a germline TBD-related variant. The top pathway demonstrates somatic reversion, whereby somatic mutations (in TERC, TERT, etc.) can improve the ability of the HSPC to survive inherent fitness constraints through mechanisms such as copy-neutral loss-of-heterozygosity and back mutations. These mechanisms both lead to the restoration of normal hematopoiesis. Alternatively, the bottom pathway demonstrates somatic compensation, which can branch into adaptive somatic compensation or potentially maladaptive somatic compensation. This is where there are certain somatic mutations that aim to try and compensate for the germline pathogenic variant dysfunction, rather than restore original functionality. Adaptive somatic compensation is demonstrated by the middle pathway, where an activating mutation in the promoter TERT region leads to increased expression of the wild-type TERT allele, resulting in a compensatory increased telomerase activity and telomere lengthening. The bottom pathway demonstrates somatic changes in various genes that can partially compensate for the phenotype (shortened telomeres) but potentially increase the risk of hematologic malignancy (seen in the case of TP53 and U2AF1). The bottom pathway highlights the example mechanism of a germline TERT mutation accompanied by a somatic mutation in PPM1D. This same mechanism occurs with the other mutations TP53, U2AF1, and AT M which have different outcomes (progression to hematologic malignancy or unclear outcomes to be determined). TBD: telomere biology disorder; MDS: myelodysplastic syndrome; AML: acute myeloid leukemia. Created in BioRender. Franke M. (2025) https://BioRender.com/dwvjutv

Candidate Homo sapiens genes, from OCR of the figure and alias matching: TERC, TERT, POT1, TERF2IP, DCD, TP53, U2AF1, PPM1D, ATM
